Schematic describing invariant natural killer T (iNKT) cell development and function in the thymus
Invariant Natural Killer T Cell Subsets—More Than Just Developmental Intermediates. S. Harsha Krovi, et al. Front Immunol. 2018;9:1393. PMC6019445, F1

Schematic describing invariant natural killer T (iNKT) cell development and function in the thymus. Thymus-settling progenitors emigrate from the bone marrow and then mature into early thymic progenitors and progressively commit to the T cell lineage by maturing from the double negative 2 cell stage to DN3, DN4, and eventually to the double-positive (DP) cell stage. Here, they begin to rearrange their TCRα loci and can then be selected by MHC-I- and MHC-II-expressing cortical thymic epithelial cells (cTECs). Cells that successfully undergo positive selection by cTECs can become immature CD8+, CD4+, and Treg cells. By contrast, a small proportion of DP cells rearranges its TCRα locus to generate the iNKTα chain and is selected by other DP cells expressing CD1d and signaling lymphocytic activated molecules family receptors. Intracellular calcium levels are high in these post-selected stage 0 cells, which leads to NFAT translocation into the nucleus and upregulation of Egr2 and CD69. An alternative pathway (depicted by a dashed arrow) wherein a small number of DN4 thymocytes rearrange their TCRα loci to generate the iNKTα chain that can then give rise to stage 0 iNKT cells upon positive selection has also been described. These cells then transition through an uncommitted PLZFhi stage before diverging into the functionally distinct iNKT2, iNKT17, and iNKT1 subsets defined by the transcription factors GATA-3, RORγt, and T-bet, respectively. iNKT2 cells migrate from the cortex to the medulla where they begin to produce IL-4 at steady-state. This IL-4 production (as designated by red arrows) has been linked to conditioning surrounding CD8+ T cells to become innate-memory CD8+ T cells, promoting certain dendritic cell populations to secrete the chemokines CCL17 and CCL22, preventing ETP commitment to the T cell lineage and inhibiting thymic export of single positive (SP) thymocytes into peripheral tissues. RANKL expressed by medullary iNKT2 (and iNKT17) cells also promotes maturation of medullary thymic epithelial cells (mTECs) into Aire+ MHC-IIhi mTECs, which mediate negative selection of medullary SP thymocytes and Treg maturation.

Automatic matches of the figure's words to Homo sapiens gene names (unchecked): CD24, EGR2, CD69, CD1D, CD4, GATA3, CCL17, CCL22, AIRE, TEC
